a neolactoside IV(3)-beta-GlcNAc-nLc4Cer (cpd38528) in ModelSEED biochemistry

formula C38H63N3O28R2, charge 0; SMILES *C(=O)N[C@@H](CO[C@@H]1O[C@H](CO)[C@@H](O[C@@H]2O[C@H](CO)[C@H](O)[C@H](O[C@@H]3O[C@H](CO)[C@@H](O[C@@H]4O[C@H](CO)[C@H](O)[C@H](O[C@@H]5O[C@H](CO)[C@@H](O)[C@H](O)[C@H]5NC(C)=O)[C@H]4O)[C@H](O)[C@H]3NC(C)=O)[C@H]2O)[C@H](O)[C@H]1O)[C@@H](*)O

ChEBI 144378

Formed in:
- UDP-N-acetylglucosamine + a neolactoside nLc4Cer <=> UDP + H+ + a neolactoside IV(3)-beta-GlcNAc-nLc4Cer (rxn54474)
Consumed in:
- UDP-D-galactopyranose + a neolactoside IV(3)-beta-GlcNAc-nLc4Cer <=> UDP + H+ + beta-D-galactosyl-(1->4)-N-acetyl-beta-D-glucosaminyl-(1->3)-beta-D-galactosyl-(1->4)-N-acetyl-beta-D-glucosaminyl-(1->3)-beta-D-galactosyl-(1->4)-beta-D-glucosyl-(1<->1')-ceramide (rxn55280)